Relations of Homo sapiens RPS26P35 in Comparative Toxicogenomics Database, through Pathway Commons

RPS26P35 is affected by Copper [PMID 24690739]; chloropicrin [PMID 26352163]; disulfiram [PMID 24690739].